# 6-phosphogluconolactonase (pgl, b0767, UniProt P52697); also called 6-P-gluconolactonase, Pgl

Organism: Escherichia coli K-12 MG1655
EC: 3.1.1.31
Location: Cytoplasmic
General function: Involved in 6-phosphogluconolactonase activity
Specific function: Catalyzes the hydrolysis of 6-phosphogluconolactone to 6-phosphogluconate

## Metabolites
6-Phosphogluconic acid; 6-Phosphonoglucono-D-lactone; Hydrogen ion; Water

## Gene Ontology
Function: 6-phosphogluconolactonase activity; carboxylesterase activity; catalytic activity; hydrolase activity; hydrolase activity, acting on ester bonds
Process: alcohol metabolic process; carbohydrate metabolic process; glucose catabolic process; glucose metabolic process; hexose metabolic process; metabolic process; monosaccharide metabolic process; pentose-phosphate shunt; primary metabolic process; small molecule metabolic process

## References
PMID 9278503, PMID 16738553, PMID 7665460, PMID 8905232, PMID 15576773, PMID 18723842